A compound

## Properties
* Formula: C15H34N9O8PS
* Exact mass: 531.1989
* Mol weight: 531.53

This compound is Phaseolotoxin.
KEGG compound C08440
Also called: N5-[Amino(sulfoamino)phosphinyl]-L-ornithyl-L-alanyl-N6-(aminoiminomethyl)-L-lysine

## Cross-references
* CAS: 62249-77-8
* PubChem: 10634
* ChEBI: 8047
* KNApSAcK: C00001520
* NIKKAJI: J147.591F
